EFM7
Saccharomyces cerevisiae, iPTMnet

Note: the organism is that of the substrates

Substrates (methylation sites) (1):
- TEF1 (translation elongation factor EF-1 alpha): G2 (UniProt); K3 (UniProt); PMID 26545399
